Sodium acexamate
KEGG drug D07559
Also called: Plastenan (TN)

Properties:
* Formula: C8H14NO3. Na
* Exact mass: 195.0871
* Mol weight: 195.19

Efficacy:
* Wound healing (topical)

Comment:
* Chemical structure group: DG02045

Cross-references:
* CAS: 7234-48-2
* PubChem: 51091880
* LigandBox: D07559
* NIKKAJI: J212.254E
